9-carboxynonanoyl-coa (cpd16607) in ModelSEED biochemistry

Formed in:
- ATP + CoA + sebacate <=> PPi + AMP + 9-carboxynonanoyl-coa (rxn12254)
Consumed in:
- FAD + 9-carboxynonanoyl-coa <=> FADH2 + trans-9-carboxynon-2-enoyl-coa (rxn12253)